Organism: Moorella thermoacetica (strain ATCC 39073 / JCM 9320)

Sub-pathway: chorismate from D-erythrose 4-phosphate and phosphoenolpyruvate
Step 3 of 7: 3-dehydroquinate dehydratase, gene aroQ (Moth_1540), UniProt Q2RI90, EC 4.2.1.10
  3-dehydroquinate = 3-dehydroshikimate + H2O [RHEA:21096]
  Evidence for the pathway: by sequence model
Step 4 of 7: Shikimate dehydrogenase (NADP(+)), gene aroE (Moth_1558), UniProt Q2RI72, EC 1.1.1.25
  shikimate + NADP(+) = 3-dehydroshikimate + NADPH + H(+) [RHEA:17737]
  Evidence for the pathway: by sequence model
Step 5 of 7: Shikimate kinase, gene aroK (Moth_1556), UniProt Q2RI74, EC 2.7.1.71
  shikimate + ATP = 3-phosphoshikimate + ADP + H(+) [RHEA:13121]
  Cofactors: Mg(2+)
  Location: Cytoplasm
  Function: Catalyzes the specific phosphorylation of the 3-hydroxyl group of shikimic acid using ATP as a cosubstrate.
  Evidence for the pathway: by sequence model
Step 7 of 7: Chorismate synthase, gene aroC (Moth_1557), UniProt Q2RI73, EC 4.2.3.5
  5-O-(1-carboxyvinyl)-3-phosphoshikimate = chorismate + phosphate [RHEA:21020]
  Cofactors: FMNH2
  Evidence for the pathway: by sequence model

Pathway: chorismate biosynthesis (metabolic intermediate biosynthesis) in Moorella thermoacetica (strain ATCC 39073 / JCM 9320).
